Purine nucleotide biosynthesis in Haemophilus influenzae (strain ATCC 51907 / DSM 11121 / KW20 / Rd)

Class: Purine metabolism

Regulator: HTH-type transcriptional repressor PurR, gene purR (HI_1635), UniProt P46456
  Function: Is the main repressor of the genes involved in the de novo synthesis of purine nucleotides, regulating purB, purC, purEK, purF, purHD, purL, purMN and guaBA expression. PurR is allosterically activated to bind its cognate DNA by binding the purine corepressors, hypoxanthine or guanine, thereby effecting transcription repression.
